Six1 and Irx1 have reciprocal interactions during cranial placode and otic vesicle formation in Xenopus
GO-CAM causal activity model. Organism: Xenopus laevis.

Activities:
1. activity of irx1.L [mutant phenotype: PMID 30529252]
   is causally upstream of or within otic vesicle formation [mutant phenotype: PMID 30529252]

2. activity of irx1.L [mutant phenotype: PMID 30529252]
   is causally upstream of or within ectodermal placode development [mutant phenotype: PMID 30529252]

3. activity of six1.L [mutant phenotype: PMID 30529252]
   is causally upstream of or within otic vesicle formation [mutant phenotype: PMID 30529252]

4. activity of six1.L [mutant phenotype: PMID 30529252]
   is causally upstream of or within ectodermal placode development [mutant phenotype: PMID 30529252]

Gene products: irx1.L, six1.L